Curated chemical-gene interactions, Comparative Toxicogenomics Database
Organism: Chlorocebus aethiops

The compound results in increased activity of protein:
- CASP3 (PMID 20886113)

The compound results in increased expression of protein:
- TP53 (PMID 20886113)

Compound: Tunicamycin (MeSH D014415)
